# Tgfbr1+Tgfbr2
Organism: Mus musculus

Ligands in cell-cell communication lists:
Tgfb1 (Transforming growth factor beta-1 proprotein): listed by CellChatDB v2, LIANA mouse consensus; TGFb signalling; secreted signaling; KEGG: mmu04350
Tgfb2 (Transforming growth factor beta-2 proprotein): listed by CellChatDB v2, LIANA mouse consensus; TGFb signalling; secreted signaling; KEGG: mmu04350
Tgfb3 (Transforming growth factor beta-3 proprotein): listed by CellChatDB v2, LIANA mouse consensus; TGFb signalling; secreted signaling; KEGG: mmu04350